Automatic matches of the figure's words to Homo sapiens gene names (unchecked): MIR372, NANOG, NANOS2, GDNF, SOX2, GFRA1, TAF4B

Caption: Factors influencing the reprogramming of unipotent SSCs into pluripotent stem cells. Nanos2 is expressed preferentially in As and Apr undifferentiated spermatogonia and positively regulates Plzf and GFRα1 when overexpressed. GDNF, an essential extrinsic growth factor, plays critical roles in self-renewal of SSCs through its cognate receptor GFRα1. It appears that SSCs maintenance by Plzf is independent of the GDNF-GFRα1 signaling pathway. Although Oct4 and Sox2 are expressed transcriptionally in SSCs, their gene expression levels are significantly lower than in ES cells. This may explain the absence of another pluripotency marker, Nanog, which is upregulated by OCT4 and SOX2. Currently, p53 is the only known gene that negatively affects the reprogramming efficiency of SSCs. Tumor suppressors and cell cycle regulators may play a similar role in the reprogramming process. MiR-470 represses Oct4 expression by targeting the coding sequences upon ES cell differentiation. The seeding density, the culture time, and medium composition are factors that influence the reversion of the cellular state of SSCs. The absence of Nanog expression may explain the unipotency of SSCs. The testicular germ cell tumor-associated microRNAs, miR-372 and miR-373, mediate a complex process involved in the establishment of the pluripotent state in the absence of p53.
Paper: Pluripotency of Male Germline Stem Cells. Sungtae Kim, et al. Mol Cells. 2011 Aug 31;32(2):113-121. PMC3887674, F1
Pathway figure: Factors influencing the reprogramming of unipotent SSCs into pluripotent stem cells
